DNHD1 (dynein heavy chain domain 1)
Signalling relations curated in SPIKE. Organism: Homo sapiens.

- Upstream: ATM regulates (effect not stated) DNHD1 by phosphorylation [Matsuoka 2007, PMID 17525332]